kdm2bb (ZFIN:ZDB-GENE-080225-13)
GO-CAM causal activity model. Organism: Danio rerio.

Annotated activities:
- kdm2bb acts causally upstream of or within rRNA transcription [PMID 23920116]
- kdm2bb acts causally upstream of or within hematopoietic progenitor cell differentiation [PMID 24240475]
- kdm2bb acts causally upstream of or within embryonic cranial skeleton morphogenesis [PMID 23920116]